Bucetin (JAN/INN)
KEGG drug D01116

## Properties
- Formula: C12H17NO3
- Exact mass: 223.1208
- Mol weight: 223.27

## Efficacy
- Analgesic, Antipyretic

## Class
- Anti-inflammatory
- DG01981  Anilide derivative, anti-inflammatory

## Classification
- Anatomical Therapeutic Chemical (ATC) classification > N NERVOUS SYSTEM > N02 ANALGESICS > N02B OTHER ANALGESICS AND ANTIPYRETICS > N02BE Anilides > N02BE04 Bucetin
- Drug groups > Anti-inflammatory > DG01981  Anilide derivative, anti-inflammatory

## Comment
- Acetanilide derivative
- ATC code: N02BE04

## Cross-references
- CAS: 1083-57-4
- PubChem: 7848179
- LigandBox: D01116
- NIKKAJI: J7.245A
